# sterol 4-C-methyltransferase
EC 2.1.1.406
Also called: 4-SMT; STRM-1

[Reactions in KEGG]
* Lathosterone + S-Adenosyl-L-methionine <=> 4alpha-Methyl-5alpha-cholest-7-en-3-one + S-Adenosyl-L-homocysteine (R13616)

[Orthologs]
* sterol 4-C-methyltransferase (STRM1, K28714)
